Pathway: archaeosine-tRNA biosynthesis
Organism: Saccharolobus solfataricus (strain ATCC 35092 / DSM 1617 / JCM 11322 / P2) (Sulfolobus solfataricus)

Class: tRNA modification

Member: tRNA-guanine(15) transglycosylase, gene tgtA (SSO0274), UniProt Q980L7, EC 2.4.2.48
  guanosine(15) in tRNA + 7-cyano-7-carbaguanine = 7-cyano-7-carbaguanosine(15) in tRNA + guanine [RHEA:43164]
  Cofactors: Zn(2+)
  Evidence for the pathway: by sequence model
